dehydroandrographolide
Rattus norvegicus, Comparative Toxicogenomics Database, MeSH C478098

Interactions in context:
- dehydroandrographolide inhibits the reaction [Doxorubicin results in decreased expression of ATP6V1D mRNA] (PMID 38964637)
- dehydroandrographolide inhibits the reaction [Doxorubicin results in decreased expression of ATP6V1H mRNA] (PMID 38964637)
- 4,6-dimorpholino-N-(4-nitrophenyl)-1,3,5-triazin-2-amine inhibits the reaction [dehydroandrographolide inhibits the reaction [Doxorubicin results in increased expression of BAX protein]] (PMID 38964637)
- dehydroandrographolide inhibits the reaction [Doxorubicin results in increased expression of BAX protein] (PMID 38964637)
- TFEB protein affects the reaction [dehydroandrographolide inhibits the reaction [Doxorubicin results in increased expression of BAX protein]] (PMID 38964637)
- 4,6-dimorpholino-N-(4-nitrophenyl)-1,3,5-triazin-2-amine inhibits the reaction [dehydroandrographolide inhibits the reaction [Doxorubicin results in decreased expression of BCL2 protein]] (PMID 38964637)
- dehydroandrographolide inhibits the reaction [Doxorubicin results in decreased expression of BCL2 protein] (PMID 38964637)
- TFEB protein affects the reaction [dehydroandrographolide inhibits the reaction [Doxorubicin results in decreased expression of BCL2 protein]] (PMID 38964637)
- 4,6-dimorpholino-N-(4-nitrophenyl)-1,3,5-triazin-2-amine inhibits the reaction [dehydroandrographolide inhibits the reaction [Doxorubicin results in decreased activity of CTSB protein]] (PMID 38964637)
- dehydroandrographolide inhibits the reaction [Doxorubicin results in decreased activity of CTSB protein] (PMID 38964637)
- dehydroandrographolide inhibits the reaction [Doxorubicin results in decreased expression of CTSB mRNA] (PMID 38964637)
- TFEB protein affects the reaction [dehydroandrographolide inhibits the reaction [Doxorubicin results in decreased activity of CTSB protein]] (PMID 38964637)
- 4,6-dimorpholino-N-(4-nitrophenyl)-1,3,5-triazin-2-amine inhibits the reaction [dehydroandrographolide inhibits the reaction [Doxorubicin results in increased lipidation of MAP1LC3B protein]] (PMID 38964637)
- Chloroquine inhibits the reaction [dehydroandrographolide inhibits the reaction [Doxorubicin results in increased lipidation of MAP1LC3B protein]] (PMID 38964637)
- dehydroandrographolide inhibits the reaction [Doxorubicin results in increased lipidation of MAP1LC3B protein] (PMID 38964637)
- TFEB protein affects the reaction [dehydroandrographolide inhibits the reaction [Doxorubicin results in increased lipidation of MAP1LC3B protein]] (PMID 38964637)
- dehydroandrographolide inhibits the reaction [Doxorubicin results in decreased expression of MCOLN1 mRNA] (PMID 38964637)
- 4,6-dimorpholino-N-(4-nitrophenyl)-1,3,5-triazin-2-amine inhibits the reaction [dehydroandrographolide inhibits the reaction [Doxorubicin results in increased phosphorylation of MTOR protein]] (PMID 38964637)
- dehydroandrographolide inhibits the reaction [Doxorubicin results in increased phosphorylation of MTOR protein] (PMID 38964637)
- dehydroandrographolide inhibits the reaction [Doxorubicin results in increased expression of NPPB protein] (PMID 38964637)
- 4,6-dimorpholino-N-(4-nitrophenyl)-1,3,5-triazin-2-amine inhibits the reaction [dehydroandrographolide inhibits the reaction [Doxorubicin results in increased phosphorylation of RPS6KB1 protein]] (PMID 38964637)
- dehydroandrographolide inhibits the reaction [Doxorubicin results in increased phosphorylation of RPS6KB1 protein] (PMID 38964637)
- 4,6-dimorpholino-N-(4-nitrophenyl)-1,3,5-triazin-2-amine inhibits the reaction [dehydroandrographolide inhibits the reaction [Doxorubicin results in increased expression of SQSTM1 protein]] (PMID 38964637)
- Chloroquine inhibits the reaction [dehydroandrographolide inhibits the reaction [Doxorubicin results in increased expression of SQSTM1 protein]] (PMID 38964637)
- dehydroandrographolide inhibits the reaction [Doxorubicin results in increased expression of SQSTM1 protein] (PMID 38964637)
- TFEB protein affects the reaction [dehydroandrographolide inhibits the reaction [Doxorubicin results in increased expression of SQSTM1 protein]] (PMID 38964637)
- 4,6-dimorpholino-N-(4-nitrophenyl)-1,3,5-triazin-2-amine inhibits the reaction [dehydroandrographolide inhibits the reaction [Doxorubicin affects the localization of TFEB protein]] (PMID 38964637)
- dehydroandrographolide inhibits the reaction [Doxorubicin affects the localization of TFEB protein] (PMID 38964637)

Effects on cell and tissue processes:
- dehydroandrographolide inhibits the reaction [Doxorubicin results in increased apoptotic process], in Myocytes, Cardiac, Cell Line (PMID 38964637)
- 4,6-dimorpholino-N-(4-nitrophenyl)-1,3,5-triazin-2-amine inhibits the reaction [dehydroandrographolide inhibits the reaction [Doxorubicin results in increased autolysosome]], in Myocytes, Cardiac, Cell Line (PMID 38964637)
- dehydroandrographolide inhibits the reaction [Doxorubicin results in increased autolysosome], in Myocytes, Cardiac, Cell Line (PMID 38964637)
- TFEB protein affects the reaction [dehydroandrographolide inhibits the reaction [Doxorubicin results in increased autolysosome]], in Myocytes, Cardiac, Cell Line (PMID 38964637)
- 4,6-dimorpholino-N-(4-nitrophenyl)-1,3,5-triazin-2-amine inhibits the reaction [dehydroandrographolide inhibits the reaction [Doxorubicin results in increased autophagosome]], in Myocytes, Cardiac, Cell Line (PMID 38964637)
- dehydroandrographolide inhibits the reaction [Doxorubicin results in increased autophagosome], in Myocytes, Cardiac, Cell Line (PMID 38964637)
- TFEB protein affects the reaction [dehydroandrographolide inhibits the reaction [Doxorubicin results in increased autophagosome]], in Myocytes, Cardiac, Cell Line (PMID 38964637)
- dehydroandrographolide inhibits the reaction [Doxorubicin results in decreased cellular metabolic process], in Myocytes, Cardiac, Cell Line (PMID 38964637)
- 4,6-dimorpholino-N-(4-nitrophenyl)-1,3,5-triazin-2-amine inhibits the reaction [dehydroandrographolide inhibits the reaction [[Doxorubicin affects protein import into nucleus] which results in decreased import of TFEB protein]], in Myocytes, Cardiac, Cell Line (PMID 38964637)
- dehydroandrographolide inhibits the reaction [[Doxorubicin affects protein import into nucleus] which results in decreased import of TFEB protein], in Myocytes, Cardiac, Cell Line (PMID 38964637)
